MNXR158793: Steryl-Ester Acylhydrolase

Reaction: Cholesterol-Ester-Tetraco + H2O = tetracosanoate + cholesterol
Not balanced or not checked.

The same reaction in each source database:
- BiGG HMR_3716 (Steryl-Ester Acylhydrolase): H+ + Chsterol c + Lignoceric acid = H2O H2O + Cholesterol-Ester-Tetraco
